One subsystem of iJO1366, a genome-scale metabolic model of Escherichia coli str. K-12 substr. MG1655: 13 reactions and 16 genes.

1. 4-(2-Aminoethyl)-1,2-benzenediol:oxygen oxidoreductase(deaminating)(flavin-containing), EC 1.4.3.4, 1.4.9.2, 1.4.3.21, 1.4.99.4
   Dopamine + H2O + O2 -> 3,4-Dihydroxyphenylacetaldehyde + Hydrogen peroxide + Ammonium  (periplasm)
   Genes: tynA [b1386]

2. Allantoinase, EC 3.5.2.5
   Allantoin + H2O -> Allantoate + H+  (cytosol)
   Genes: allB [b0512]

3. Cyanate aminohydrolase, EC 4.2.1.104
   Cyanate + 3 H+ + Bicarbonate -> 2 CO2 + Ammonium  (cytosol)
   Genes: cynS [b0340]

4. NADH:flavorubredoxin oxidoreductase, EC 1.7.1.14
   H+ + NADH + 2 Nitric oxide -> H2O + Nitrous oxide + NAD+  (cytosol)
   Genes: norV [b2710] and norW [b2711]

5. Nitrate reductase (Ubiquinol-8)
   Nitrate [periplasm] + Ubiquinol-8 [cytosol] -> H2O [periplasm] + Nitrite [periplasm] + Ubiquinone-8 [cytosol]
   Genes: (napB [b2203] and napA [b2206]) and napC [b2202] and napG [b2205] and napH [b2204]

6. Nitrite Reductase (Ubiquinole-8, periplasm)
   2 H+ [periplasm] + Nitrite [periplasm] + 3 Ubiquinol-8 [cytosol] -> 2 H2O [periplasm] + Ammonium [periplasm] + 3 Ubiquinone-8 [cytosol]
   Genes: nrfA [b4070] and nrfB [b4071] and nrfC [b4072] and nrfD [b4073]

7. Nitrite Reductase (Menaquinole-8, periplasm)
   2 H+ [periplasm] + 3 Menaquinol 8 [cytosol] + Nitrite [periplasm] -> 2 H2O [periplasm] + 3 Menaquinone 8 [cytosol] + Ammonium [periplasm]
   Genes: nrfA [b4070] and nrfB [b4071] and nrfC [b4072] and nrfD [b4073]

8. Nitrate reductase (Menaquinol-8) (periplasm), EC 1.7.99.4
   Menaquinol 8 [cytosol] + Nitrate [periplasm] -> H2O [periplasm] + Menaquinone 8 [cytosol] + Nitrite [periplasm]
   Genes: (napB [b2203] and napA [b2206]) and napC [b2202]

9. Nitric oxide dioxygenase, EC 1.14.12.17
   NADH + 2 Nitric oxide + 2 O2 -> H+ + NAD+ + 2 Nitrate  (cytosol)
   Genes: hmp [b2552]

10. Nitric oxide dioxygenase, EC 1.14.12.17
   NADPH + 2 Nitric oxide + 2 O2 -> H+ + NADP+ + 2 Nitrate  (cytosol)
   Genes: hmp [b2552]

11. Phenethylamine oxidase, EC 1.4.3.4, 1.4.3.22, 1.4.3.21, 1.4.3.6
   H2O + O2 + Phenethylamine -> Hydrogen peroxide + Ammonium + Phenylacetaldehyde  (periplasm)
   Genes: tynA [b1386]

12. Tyramine:oxygen oxidoreductase(deaminating)(flavin-containing) (periplasm), EC 1.4.3.4, 1.4.3.22, 1.4.9.2, 1.4.3.21, 1.4.99.4
   H2O + O2 + Tyramine -> 4-Hydroxyphenylacetaldehyde + Hydrogen peroxide + Ammonium  (periplasm)
   Genes: tynA [b1386]

13. Ureidoglycolate hydrolase, EC 3.5.3.19, 3.5.1.116
   H2O + 2 H+ + (-)-Ureidoglycolate -> CO2 + Glyoxylate + 2 Ammonium  (cytosol)
   Genes: allA [b0505]

Genes: tynA, allB, cynS, norV, norW, napB, napA, napC, napG, napH, hmp, nrfA, nrfB, nrfC, nrfD, allA

Subsystem: Nitrogen Metabolism